Compound: 4-(2-Pyrazinylethenyl)phenol
KEGG compound C15042

## Properties
- Formula: C12H10N2O
- Exact mass: 198.0793
- Mol weight: 198.22

## Cross-references
- CAS: 5444-92-8
- PubChem: 17396039
- ChEBI: 79562
- NIKKAJI: J2.791.765H
